Reaction class: C1z-C8y:O2x-*:C1a+C1z+C5x-C1a+C8y+C8y; C1z-C8y:O2x-*:C1b+C1z+C5x-C1b+C8y+C8y; C5x-C8y:*-*:C1z+C8y+O5x-C8y+C8y+O1a; C5x-C8y:*-*:C1z+C8y+O5x-C8y+C8y+O1a
KEGG reaction class RC01278 (atom-type changes at the reaction centre, the different atoms and the matched atoms)

Substrate-product pairs:
  Phylloquinol / Vitamin K1 epoxide
  Menaquinol / 2,3-Epoxymenaquinone

Reactions:
  Gla protein + Vitamin K1 epoxide + H2O <=> Gla protein precursor + Phylloquinol + CO2 + Oxygen (R05144)
  2,3-Epoxymenaquinone + Gla protein + H2O <=> Menaquinol + Gla protein precursor + CO2 + Oxygen (R09991)

Pathways:
  Ubiquinone and other terpenoid-quinone biosynthesis (rn00130)
  Metabolic pathways (rn01100)
  Biosynthesis of secondary metabolites (rn01110)
  Biosynthesis of cofactors (rn01240)

Orthologs:
  vitamin K-dependent gamma-carboxylase [EC:4.1.1.90] (K10106)
